poliothrysoside
Mus musculus, Comparative Toxicogenomics Database, MeSH C477961

Effects on cell and tissue processes:
- poliothrysoside analog results in increased negative regulation of fat cell differentiation, in 3T3-L1 Cells (PMID 25216379)
- poliothrysoside analog results in increased positive regulation of CAMKK-AMPK signaling cascade, in 3T3-L1 Cells (PMID 25216379)
- poliothrysoside analog affects regulation of cellular response to insulin stimulus, in 3T3-L1 Cells (PMID 25216379)
